Relations of Homo sapiens PFKL in Comparative Toxicogenomics Database, through Pathway Commons
This database curates links between chemicals and genes. Its gene-to-gene pairs are inferred by rule, often only because both genes are linked to the same chemical, so the cited papers may not show a direct effect.

PFKL changes the state of CASP3 [PMID 35530161].
PFKL controls expression of BCL2L11 [PMID 35530161].
PFKL has its expression controlled by FGF2 [PMID 37664457]; HIF1A [PMID 8089148, 30448556].
PFKL is affected by 1,4-benzoquinone [PMID 30448556]; 1-[4,4-bis(4-fluorophenyl)butyl]-4-[4-chloro-3-(trifluoromethyl)phenyl]-4-piperidinol [PMID 35530161]; 1-chloro-2,4-dinitrobenzene; 2,3,7,8-tetrachlorodibenzodioxine [PMID 20106945, 21632981]; Aflatoxin B2 alpha [PMID 30157460]; Bisphenol B [PMID 34186270]; Enterolactone [PMID 19167446]; Selenium [PMID 19244175]; Vitamin E [PMID 19244175]; Yessotoxin [PMID 30679557]; acrylamide [PMID 28959563, 31644924, 32763439]; aristolochic acid A [PMID 31009690, 33212167]; benzo[e]pyrene [PMID 30157460]; bisphenol A [PMID 30903817, 31601247, 32145629, 37567409]; bisphenol F [PMID 34186270]; cadmium atom [PMID 35301059]; cisplatin [PMID 27392435]; copper(II) sulfate [PMID 19549813]; coumestrol [PMID 19167446]; cyclosporin A [PMID 20106945, 21632981]; deguelin [PMID 33512557]; doxorubicin [PMID 29803840]; ivermectin [PMID 32959892]; methapyrilene [PMID 30157460]; ochratoxin A [PMID 19287073].
PFKL is affected by ozone [PMID 35430440]; silicon dioxide [PMID 25895662]; sodium arsenite [PMID 34032870]; testosterone enanthate [PMID 17440010]; torkinib [PMID 30679557]; valproic acid [PMID 29154799].